# T-box(Phe) regulon

Organism: Roseiflexus sp. RS-1
Source: RegPrecise 3
Regulator type: RNA regulatory element
Size: 3 genes in 1 operons
Method: comparative genomics reconstruction; positions are relative to the first gene's start codon

Regulated operons:
- pheS-PF02366-pheT. Element: ACAGGGCTGTGACGA... at -296 (score 63.8). Genes: pheS (RoseRS_1036): Phenylalanyl-tRNA synthetase alpha chain (EC 6.1.1.20); PF02366 (RoseRS_1037): hypothetical protein; pheT (RoseRS_1038): Phenylalanyl-tRNA synthetase beta chain (EC 6.1.1.20).

Biological process: Amino acid metabolism
Effector: Phe-tRNA
Regulator family: RF00230
Regulog: T-box(Phe) - Chloroflexia
